2,4-dihydroxy-1,4-benzoxazin-3-one biosynthesis: steps and enzymes across species

Class: Secondary metabolite biosynthesis. Curated in 1 organisms.

Sub-pathway: 2,4-dihydroxy-1,4-benzoxazin-3-one from indoleglycerol phosphate
Step 1 of 5:
- Indole-3-glycerol phosphate lyase, chloroplastic (EC 4.1.2.8, 4.2.1.20), 1 protein: (1S,2R)-1-C-(indol-3-yl)glycerol 3-phosphate = indole + D-glyceraldehyde 3-phosphate; (1S,2R)-1-C-(indol-3-yl)glycerol 3-phosphate + L-serine = D-glyceraldehyde 3-phosphate + L-tryptophan + H2O
Step 2 of 5:
- indole-2-monooxygenase (EC 1.14.14.153), 1 protein: indole + reduced [NADPH--hemoprotein reductase] + O2 = indolin-2-one + oxidized [NADPH--hemoprotein reductase] + H2O + H(+)
Step 3 of 5:
- Indolin-2-one monooxygenase (EC 1.14.14.157), 1 protein: indolin-2-one + reduced [NADPH--hemoprotein reductase] + O2 = 3-hydroxyindolin-2-one + oxidized [NADPH--hemoprotein reductase] + H2O + H(+)
Step 4 of 5:
- 3-hydroxyindolin-2-one monooxygenase (EC 1.14.14.109), 1 protein: 3-hydroxyindolin-2-one + reduced [NADPH--hemoprotein reductase] + O2 = 2-hydroxy-2H-1,4-benzoxazin-3(4H)-one + oxidized [NADPH--hemoprotein reductase] + H2O + H(+)
Step 5 of 5:
- Cytochrome P450 71C3 (EC 1.14.-.-), 1 protein
